A Model of Paradoxical CRAF Activation by BRAF(A) In the presence of oncogenic RAS, BRAF is cytosolic, where it maintains itself in an inactive conformation in a manner that depends on its own kinase activity
Kinase-Dead BRAF and Oncogenic RAS Cooperate to Drive Tumor Progression through CRAF. Sonja J. Heidorn, et al. Cell. 2010 Jan 22;140(2):209-221. PMC2872605, F7

A Model of Paradoxical CRAF Activation by BRAF(A) In the presence of oncogenic RAS, BRAF is cytosolic, where it maintains itself in an inactive conformation in a manner that depends on its own kinase activity. CRAF is recruited to the plasma membrane by RAS and activates the pathway.(B) When BRAF is inhibited by genetic or chemical means, it is no longer autoinhibited and is recruited to the plasma membrane by RAS, where it binds to CRAF. Although BRAF does not itself signal, it can act as a scaffold to enhance CRAF activity and consequently enhance signaling through the pathway.(C) Pan-RAF inhibitors hyperactivate CRAF because they inhibit BRAF, but they simultaneously inhibit CRAF, leading to paradoxical activation of CRAF without pathway activation.(D) T421NCRAF (T421N) escapes the paradoxical activation by the pan-RAF inhibitors, because it no longer allows them to bind, so is freely activated due to BRAF inhibition.

Automatic matches of the figure's words to Homo sapiens gene names (unchecked): HRAS, NRAS, KRAS, RAF1, MAP2K1, MAP2K2, MAPK3, BRAF, MAPK1
